Pathway figure: Hypothesis From Metabolomics Analysis of Diabetic Retinopathy: Arginine-Creatine Metabolic Pathway May Be a New Treatment Strategy for Diabetic Retinopathy
Paper: A Hypothesis From Metabolomics Analysis of Diabetic Retinopathy: Arginine-Creatine Metabolic Pathway May Be a New Treatment Strategy for Diabetic Retinopathy. Ye Sun, et al. Front Endocrinol (Lausanne). 2022;13:858012. PMC8987289, F2

Caption: Increased levels of proline, ornithine and arginine in the vitreous humor of PDR patients; arginine levels are elevated in the serum of severe DR patients; citrulline levels are elevated in the aqueous humor of DR patients.
